# (L-Glutamyl)adenylate + Peptidyl-carrier protein <=> AMP + L-Glutamyl-[peptidyl-carrier protein]
KEGG reaction R12729

Equation:
(L-Glutamyl)adenylate + Peptidyl-carrier protein <=> AMP + L-Glutamyl-[peptidyl-carrier protein]

Compounds:
AMP (C00020, C10H14N5O7P)
Peptidyl-carrier protein (C21097, HSR)
(L-Glutamyl)adenylate (C22366, C15H21N6O10P)
L-Glutamyl-[peptidyl-carrier protein] (C22367, C5H8NO3SR)

Enzymes:
L-glutamate---[L-glutamyl-carrier protein] ligase (EC 6.2.1.68)

Comment:
the second step of two-step reaction (see R12730, R12728+R12729)

Cross-references:
RHEA: 62451
